A KEGG ortholog group

Functional classification:
* KEGG Orthology (KO) > Brite Hierarchies > Protein families: metabolism > Protein kinases
* KEGG Orthology (KO) > Brite Hierarchies > Protein families: signaling and cellular processes > CD molecules
* Enzymes > 2. Transferases > 2.7  Transferring phosphorus-containing groups > 2.7.10  Protein-tyrosine kinases > 2.7.10.1  receptor protein-tyrosine kinase
* Protein kinases > Receptor tyrosine kinases (RTK) > DDR family
* CD molecules > Proteins

The ortholog described above: discoidin domain receptor family member 1
KEGG ortholog K05124
Symbol: DDR1, NEP, CD167a
EC: 2.7.10.1

Genes in model organisms:
* Homo sapiens (human): DDR1
* Mus musculus (house mouse): Ddr1
* Rattus norvegicus (rat): Ddr1
* Danio rerio (zebrafish): ddr1

References:
* Di Marco E et al. Molecular cloning of trkE, a novel trk-related putative tyrosine kinase receptor isolated from normal human keratinocytes and widely expressed by normal human tissues. J Biol Chem 268:24290-5 (1993) PMID:8226977
* Vogel W. Discoidin domain receptors: structural relations and functional implications. FASEB J 13 Suppl:S77-82 (1999) doi:10.1096/fasebj.13.9001.s77
